Compound: Geranylgeraniol
KEGG compound C09094
Also called: 2,6,10,14-Hexadecatetraen-1-ol, 3,7,11,15-tetramethyl-

[Properties]
- Formula: C20H34O
- Exact mass: 290.2610
- Mol weight: 290.48

[Reactions]
- Geranylgeranyl diphosphate + H2O <=> Geranylgeraniol + Diphosphate (R08993, EC 3.1.7.5)
- Geranylgeraniol + [Reduced NADPH---hemoprotein reductase] + Oxygen <=> Plaunotol + [Oxidized NADPH---hemoprotein reductase] + H2O (R09122, EC 1.14.14.146, 1.14.13.110)

[Pathways]
- Diterpenoid biosynthesis (map00904)
- Biosynthesis of secondary metabolites (map01110)

[Classification]
- Lipids > PR  Prenol lipids > PR01 Isoprenoids > PR0104 C20 isoprenoids (diterpenes) > PR010401 Acyclic diterpenoids
- Phytochemical compounds > Terpenoids > Diterpenoids (C20) > Linear diterpenes

[Cross-references]
- CAS: 24034-73-9
- PubChem: 11286
- LIPIDMAPS: LMPR0104010009
- KNApSAcK: C00003428
- PDB-CCD: ELX[PDBj]
- NIKKAJI: J133.911G
